25-hydroxycholest-1,4-dien-3-one (cpd39163) in ModelSEED biochemistry

formula C27H42O2, charge 0; SMILES C[C@H](CCCC(C)(C)O)[C@H]1CC[C@H]2[C@@H]3CC=C4CC(=O)C=C[C@]4(C)[C@H]3CC[C@]12C; InChIKey BBECGJWHWQCXFV-REEZCCHISA-N

Synonyms: 25-hydroxycholesta-1,4-dien-3-one

MetaCyc CPD-23330; ChEBI 157655

Formed in:
- H2O + cholest-dien-3-one + Sulfur-Acceptors <=> 2 H+ + Donor-H2 + 25-hydroxycholest-1,4-dien-3-one (rxn55916)
- H2O + Acceptor + cholest-dien-3-one <=> Donor-H2 + 25-hydroxycholest-1,4-dien-3-one (rxn57257)
- Acceptor + 25-hydroxycholest-4-en-3-one <=> Donor-H2 + 25-hydroxycholest-1,4-dien-3-one (rxn60048)